tRNA Charging in Escherichia coli BL21(DE3)
Subsystem of iECD_1391, a genome-scale metabolic model of Escherichia coli BL21(DE3). It holds 22 reactions and 24 genes.

1. Alanyl-tRNA synthetase (ALATRS), EC 6.1.1.7
   L-Alanine + ATP + TRNA(Ala) -> L-Alanyl-tRNA(Ala) + AMP + Diphosphate  (cytosol)
   Genes: alaS
   MetaNetX MNXR95701

2. Arginyl-tRNA synthetase (ARGTRS), EC 6.1.1.19
   L-Arginine + ATP + TRNA(Arg) -> AMP + L-Arginyl-tRNA(Arg) + Diphosphate  (cytosol)
   Genes: argS
   KEGG R03646; MetaNetX MNXR95950

3. Asparaginyl-tRNA synthetase (ASNTRS), EC 6.1.1.22
   L-Asparagine + ATP + TRNA Asn -> AMP + L-Asparaginyl-tRNA(Asn) + Diphosphate  (cytosol)
   Genes: asnS
   KEGG R03648; MetaNetX MNXR96064

4. Aspartyl-tRNA synthetase (ASPTRS), EC 6.1.1.12, 6.1.1.23
   L-Aspartate + ATP + TRNA(Asp) -> AMP + L-Aspartyl-tRNA(Asp) + Diphosphate  (cytosol)
   Genes: aspS
   KEGG R05577; MetaNetX MNXR96101

5. Cysteinyl-tRNA synthetase (CYSTRS), EC 6.1.1.16, 6.1.1.15
   ATP + L-Cysteine + TRNA(Cys) -> AMP + L-Cysteinyl-tRNA(Cys) + Diphosphate  (cytosol)
   Genes: cysS
   KEGG R03650; MetaNetX MNXR97018

6. Glutaminyl-tRNA synthetase (GLNTRS), EC 6.1.1.18
   ATP + L-Glutamine + TRNA(Gln) -> AMP + L-Glutaminyl-tRNA(Gln) + Diphosphate  (cytosol)
   Genes: glnS
   KEGG R03652; MetaNetX MNXR100257

7. Glycyl-tRNA synthetase (GLYTRS), EC 6.1.1.14
   ATP + Glycine + TRNA(Gly) -> AMP + Glycyl-tRNA(Gly) + Diphosphate  (cytosol)
   Genes: glyS and glyQ
   KEGG R03654; MetaNetX MNXR100365

8. Histidyl-tRNA synthetase (HISTRS), EC 6.1.1.21
   ATP + L-Histidine + TRNA(His) -> AMP + L-Histidyl-tRNA(His) + Diphosphate  (cytosol)
   Genes: hisS
   KEGG R03655; MetaNetX MNXR100643

9. Isoleucyl-tRNA synthetase (ILETRS), EC 6.1.1.5
   ATP + L-Isoleucine + TRNA(Ile) -> AMP + L-Isoleucyl-tRNA(Ile) + Diphosphate  (cytosol)
   Genes: ileS
   KEGG R03656; MetaNetX MNXR100820

10. Leucyl-tRNA synthetase (LEUTRS), EC 6.1.1.4
   ATP + L-Leucine + TRNA(Leu) -> AMP + L-Leucyl-tRNA(Leu) + Diphosphate  (cytosol)
   Genes: leuS
   KEGG R03657; MetaNetX MNXR101053

11. Lysyl-tRNA synthetase (LYSTRS), EC 6.1.1.6
   ATP + L-Lysine + TRNA(Lys) -> AMP + L-Lysine-tRNA (Lys) + Diphosphate  (cytosol)
   Genes: lysU or lysS
   KEGG R03658; MetaNetX MNXR101264

12. Methionyl-tRNA synthetase (METTRS), EC 6.1.1.10
   ATP + L-Methionine + TRNA(Met) -> AMP + L-Methionyl-tRNA (Met) + Diphosphate  (cytosol)
   Genes: metG
   KEGG R03659; MetaNetX MNXR101488

13. Methionyl-tRNA formyltransferase (FMETTRS), EC 2.1.2.9
   10-Formyltetrahydrofolate + L-Methionyl-tRNA (Met) -> N-Formylmethionyl-tRNA + H+ + 5,6,7,8-Tetrahydrofolate  (cytosol)
   Genes: fmt
   KEGG R03940; MetaNetX MNXR99604

14. Phenylalanyl-tRNA synthetase (PHETRS), EC 6.1.1.20
   ATP + L-Phenylalanine + TRNA(Phe) -> AMP + L-Phenylalanyl-tRNA(Phe) + Diphosphate  (cytosol)
   Genes: pheT and pheS
   KEGG R03660; MetaNetX MNXR102634

15. Prolyl-tRNA synthetase (PROTRS), EC 6.1.1.15
   ATP + L-Proline + TRNA(Pro) -> AMP + Diphosphate + L-Prolyl-tRNA(Pro)  (cytosol)
   Genes: proS
   KEGG R03661; MetaNetX MNXR103208

16. Seryl-tRNA synthetase (SERTRS), EC 6.1.1.11
   ATP + L-Serine + TRNA(Ser) -> AMP + Diphosphate + L-Seryl-tRNA(Ser)  (cytosol)
   Genes: serS
   KEGG R03662; MetaNetX MNXR104350

17. Seryl-tRNA synthetase (selenocystein) (SERTRS2), EC 6.1.1.11
   ATP + L-Serine + TRNA(SeCys) -> AMP + Diphosphate + L-Seryl-tRNA(Sec)  (cytosol)
   Genes: serS
   MetaNetX MNXR104309

18. Selenocysteine synthase (SELCYSS), EC 2.9.1.1
   Selenophosphate + L-Seryl-tRNA(Sec) -> H+ + Phosphate + L-Selenocysteinyl-tRNA(Sec)  (cytosol)
   Genes: selA
   KEGG R08219; MetaNetX MNXR104314

19. Threonyl-tRNA synthetase (THRTRS), EC 6.1.1.3
   ATP + L-Threonine + TRNA(Thr) -> AMP + Diphosphate + L-Threonyl-tRNA(Thr)  (cytosol)
   Genes: thrS
   KEGG R03663; MetaNetX MNXR104848

20. Tryptophanyl-tRNA synthetase (TRPTRS), EC 6.1.1.2
   ATP + TRNA(Trp) + L-Tryptophan -> AMP + Diphosphate + L-Tryptophanyl-tRNA(Trp)  (cytosol)
   Genes: trpS
   KEGG R03664; MetaNetX MNXR104948

21. Tyrosyl-tRNA synthetase (TYRTRS), EC 6.1.1.1
   ATP + TRNA(Tyr) + L-Tyrosine -> AMP + Diphosphate + L-Tyrosyl-tRNA(Tyr)  (cytosol)
   Genes: tyrS
   KEGG R02918; MetaNetX MNXR105001

22. Valyl-tRNA synthetase (VALTRS), EC 6.1.1.9
   ATP + TRNA(Val) + L-Valine -> AMP + Diphosphate + L-Valyl-tRNA(Val)  (cytosol)
   Genes: valS
   KEGG R03665; MetaNetX MNXR105186

Genes: alaS, argS, asnS, aspS, cysS, fmt, glnS, glyS, glyQ, hisS, ileS, leuS, lysU, lysS, metG, pheT, pheS, proS, selA, serS, thrS, trpS, tyrS, valS